Tanc1 (MGI:MGI:1914110)
Organism: Mus musculus
Type: Gene Ontology causal activity model

Annotated activities:
- Tanc1 has no recorded molecular function [GO_REF:0000015]
- Tanc1 acts causally upstream of or within visual learning [PMID 21068316]
- Tanc1 acts causally upstream of or within dendritic spine maintenance (occurs in hippocampus CA3) [PMID 21068316]
- Tanc1 acts causally upstream of or within myoblast fusion [PMID 22182840]
Other statements:
- Tanc1 (located in axon terminus (part of neuron)) [PMID 21068316]
- Tanc1 (located in dendrite (part of neuron)) [PMID 21068316]
- Tanc1 (located in neuronal cell body (part of neuron)) [PMID 21068316]